# methylglyoxal reductase (NADPH)
EC 1.1.1.283
Class: Oxidoreductases > Acting on the CH-OH group of donors > With NAD+ or NADP+ as acceptor
Systematic name: (S)-lactaldehyde:NADP+ oxidoreductase
Also called: lactaldehyde dehydrogenase (NADP+); GRE2 (gene name); methylglyoxal reductase (NADPH-dependent); lactaldehyde:NADP+ oxidoreductase

[Reaction]
* (S)-lactaldehyde + NADP+ = 2-oxopropanal + NADPH + H+

[Reactions in KEGG]
* (S)-Lactaldehyde + NADP+ <=> Methylglyoxal + NADPH + H+ (R02260)

[Substrates]
* (S)-lactaldehyde; NADP+

[Products]
* 2-oxopropanal; NADPH; H+

[Pathways]
* Pyruvate metabolism (map00620)
* Propanoate metabolism (map00640)
* Metabolic pathways (map01100)

[Comment]
* The enzyme from the yeast Saccharomyces cerevisiae catalyses the reduction of a keto group in a number of compounds, forming enantiopure products. Among the substrates are methylglyoxal (which is reduced to (S)-lactaldehyde) [1,2], 3-methylbutanal [3], hexane-2,5-dione [4] and 3-chloro-1-phenylpropan-1-one [5]. The enzyme differs from EC 1.1.1.78, methylglyoxal reductase (NADH), which is found in mammals, by its cosubstrate requirement, reaction direction, and enantiomeric preference.

[Orthologs]
* NADPH-dependent methylglyoxal reductase (GRE2, K17741): budding yeast GRE2
* methylglyoxal/glyoxal reductase (yvgN, K23257)

[History]
* EC 1.1.1.283 created 2005, modified 2013

[References]
* Murata K et al. Metabolism of 2-oxoaldehyde in yeasts. Purification and characterization of NADPH-dependent methylglyoxal-reducing enzyme from Saccharomyces cerevisiae. Eur J Biochem 151:631-6 (1985) PMID:3896793
* Chen CN et al. Associating protein activities with their genes: rapid identification of a gene encoding a methylglyoxal reductase in the yeast Saccharomyces cerevisiae. Yeast 20:545-54 (2003) PMID:12722185
* Hauser M et al. A transcriptome analysis of isoamyl alcohol-induced filamentation in yeast reveals a novel role for Gre2p as isovaleraldehyde reductase. FEMS Yeast Res 7:84-92 (2007) PMID:16999827
* Muller M et al. Highly efficient and stereoselective biosynthesis of (2S,5S)-hexanediol with a dehydrogenase from Saccharomyces cerevisiae. Org Biomol Chem 8:1540-50 (2010) PMID:20237665
* Choi YH et al. Asymmetric synthesis of (S)-3-chloro-1-phenyl-1-propanol using Saccharomyces cerevisiae reductase with high enantioselectivity. Appl Microbiol Biotechnol 87:185-93 (2010) PMID:20111861
* Breicha K et al. Crystallization and preliminary crystallographic analysis of Gre2p, an NADP(+)-dependent alcohol dehydrogenase from Saccharomyces cerevisiae. Acta Crystallogr Sect F Struct Biol Cryst Commun 66:838-41 (2010) PMID:20606287
